Putative immunoreceptor NKG2D (gene NKG2D, UniProt Q1XF12, BMDBP02065)

Organism: Bos taurus
Type: enzyme
General function: Involved in MHC class I protein binding

Associated metabolites
Sucrose